FGR (Homo sapiens): relations recorded in PhosphoSitePlus

FGR controls phosphorylation of ALOX5 [PMID 24860872]; GLO1 [PMID 34838714]; IKBKG [PMID 23131831]; PTK2 [PMID 7597091, 8051157, 8824286, 10753828, 10821872, 10958798 and 318 more]; RIPK2 [PMID 21123652, 24658576, 24958724, 31113864, 31350258]; TBK1 [PMID 20090780, 28618271, 37989995].